Pathway: glycine biosynthesis
Organism: Synechocystis sp. (strain ATCC 27184 / PCC 6803 / Kazusa)

Class: Amino-acid biosynthesis

Sub-pathway: glycine from L-serine
Step 1 of 1: Serine hydroxymethyltransferase, gene glyA (sll1931), UniProt P77962, EC 2.1.2.1
  (6R)-5,10-methylene-5,6,7,8-tetrahydrofolate + glycine + H2O = (6S)-5,6,7,8-tetrahydrofolate + L-serine [RHEA:15481]
  Cofactors: pyridoxal 5'-phosphate
  Location: Cytoplasm
  Evidence for the pathway: by sequence model
